Organism: Homo sapiens
EC: 3.1.3.46
Specific function: Fructose-bisphosphatase hydrolyzing fructose-2,6-bisphosphate as well as fructose-1,6-bisphosphate. Inhibits glycolysis by reducing cellular levels of fructose-2,6-bisphosphate. May protect cells against reactive oxygen species and against apoptosis induced by tp53.

Reactions
reaction R02731 (experimental data)

Pathways
Fructose and mannose metabolism (map00051)

Associated metabolites
D-Fructose 2,6-bisphosphate; Water; Fructose 6-phosphate; Phosphate; Beta-D-Fructose 6-phosphate

Gene Ontology
Cellular component: intracellular
Molecular function: fructose-2,6-bisphosphate 2-phosphatase activity

Protein: Fructose-2,6-bisphosphatase TIGAR (gene TIGAR, UniProt Q9NQ88, HMDBP11978, locus 12p13.3); also called TP53-induced glycolysis and apoptosis regulator